iIT341: Pentose-Phosphate-Pathway
Organism: Helicobacter pylori 26695
9 reactions and 6 genes.

1. G6PDH1, EC 1.1.1.363, 1.1.1.388
   D-Glucose 6-phosphate + Nicotinamide adenine dinucleotide => 6-phospho-D-glucono-1,5-lactone + H+ + Nicotinamide adenine dinucleotide - reduced  (cytosol)
   Rhea 38215, 38217; KEGG R10520; MetaNetX MNXR99906

2. 6-phosphogluconolactonase (PGL), EC 3.1.1.31
   6-phospho-D-glucono-1,5-lactone + H2O => 6-Phospho-D-gluconate + H+  (cytosol)
   Genes: HP1102
   Rhea 12559, 12556; KEGG R02035; MetaNetX MNXR102539

3. Phosphogluconate dehydrogenase (GND), EC 1.1.1.44, 1.1.1.351
   6-Phospho-D-gluconate + Nicotinamide adenine dinucleotide phosphate => CO2 + Nicotinamide adenine dinucleotide phosphate - reduced + D-Ribulose 5-phosphate  (cytosol)
   Rhea 10116, 10117; KEGG R01528; MetaNetX MNXR100389

4. Ribulose 5-phosphate 3-epimerase (RPE), EC 5.1.3.1
   D-Ribulose 5-phosphate <=> D-Xylulose 5-phosphate  (cytosol)
   Genes: HP1386
   Rhea 13677, 13680; KEGG R01529; MetaNetX MNXR104083

5. Transketolase (TKT1), EC 2.2.1.1
   Alpha-D-Ribose 5-phosphate + D-Xylulose 5-phosphate <=> Glyceraldehyde 3-phosphate + Sedoheptulose 7-phosphate  (cytosol)
   Genes: HP1088
   MetaNetX MNXR104868

6. Transaldolase (TALA), EC 2.2.1.2
   Glyceraldehyde 3-phosphate + Sedoheptulose 7-phosphate <=> D-Erythrose 4-phosphate + D-Fructose 6-phosphate  (cytosol)
   Genes: HP1495
   Rhea 17056, 17055; KEGG R01827; MetaNetX MNXR104715

7. Transketolase (TKT2), EC 2.2.1.1
   D-Erythrose 4-phosphate + D-Xylulose 5-phosphate <=> D-Fructose 6-phosphate + Glyceraldehyde 3-phosphate  (cytosol)
   Genes: HP1088
   Rhea 27627, 27628; KEGG R01830; MetaNetX MNXR104869

8. Ribose-5-phosphate isomerase (RPI), EC 5.3.1.6
   Alpha-D-Ribose 5-phosphate <=> D-Ribulose 5-phosphate  (cytosol)
   Genes: HP0574
   MetaNetX MNXR104084

9. Glucose 6-phosphate dehydrogenase (G6PDH2r), EC 1.1.1.363, 1.1.1.49
   D-Glucose 6-phosphate + Nicotinamide adenine dinucleotide phosphate => 6-phospho-D-glucono-1,5-lactone + H+ + Nicotinamide adenine dinucleotide phosphate - reduced  (cytosol)
   Genes: HP1101
   Rhea 15842, 15843; KEGG R00835; MetaNetX MNXR99907